Protective role of Sirt1 in vascular tissue: its relationship to vascular aging and atherosclerosis
The protective role of Sirt1 in vascular tissue: its relationship to vascular aging and atherosclerosis. Munehiro Kitada, et al. Aging (Albany NY). 2016 Oct;8(10):2290-2307. PMC5115889, F5

(A) Sirt1 reduces the uptake of oxidized low-density lipoprotein (oxLDL) by diminishing the expression of lectin-like oxidized LDL receptor-1 (Lox-1) via the deacetylation and suppression of the NF-κB signaling pathway, leading to a reduction of foam cell formation. (B) Sirt1 interacts with the liver X receptor (LXR) and promotes its deacetylation and subsequent activation. Activation of LXR upregulates the expression of ATP-binding cassette sub-family A member (ABCA) 1 and ABC sub-family G member (ABCG) 1, which leads to the reverse transport of cholesterol and the suppression of foam cell formation and cholesterol loading in macrophages. The induction of C-C chemokine receptor type 7 (CCR7) contributes to foam cell migration, resulting in a reduction of foam cell formation.

Candidate Homo sapiens genes, from OCR of the figure and alias matching: ADCY4, ADCY7, ADCY1, ADCY6, ABCG1, ADCY8, ADCY9, ADCY5, SIRT1, ADCY10, OLR1, NFKB1, ADCY2, ADCY3
